Pathway: dTDP-L-rhamnose biosynthesis
Organism: Haemophilus influenzae (strain ATCC 51907 / DSM 11121 / KW20 / Rd)

Class: Carbohydrate biosynthesis

Member: dTDP-glucose 4,6-dehydratase, gene rffG (HI_0873), UniProt P44914, EC 4.2.1.46
  dTDP-alpha-D-glucose = dTDP-4-dehydro-6-deoxy-alpha-D-glucose + H2O [RHEA:17221]
  Cofactors: NAD(+)
  Evidence for the pathway: by similarity
